Pathway figure: Complement activation pathways and examples of complement-targeting therapeutics for IgAN
Paper: The Emerging Role of Complement Proteins as a Target for Therapy of IgA Nephropathy. Dana V. Rizk, et al. Front Immunol. 2019;10:504. PMC6433978, F2
Possible Homo sapiens genes, matched automatically to the figure's text: FH, CR1, CFHR4, CFHR5, CFHR3, CFHR1, CFHR2, C2, C4A, C4B, C3, C5, C6, C7, CD59, C9

Caption: Complement activation pathways and examples of complement-targeting therapeutics for IgAN. The three pathways of complement activation, classical, lectin, and alternative, are initiated by interactions of complement proteins with distinct structures. Complexes of antigen and antibody can activate the classical pathway. Mannan-binding lectin recognizes carbohydrate structures and, upon association with serine proteases (MASP, mannose-associated serine proteases), can activate the lectin pathway. Complement C3 that is covalently bound to microorganism surfaces as C3b initiates the cascade of the alternative pathway. Each pathway can ultimately generate an active C3 convertase, resulting in cleavage of C3 component into C3a and C3b fragments. C3b can interact with C4b2b or C3bBb to produce C5 convertase that cleaves C5 into C5a and C5b fragments. C5b binds to the cell membrane and serves as a platform for assembly of the membrane attack complex (MAC) (, ). The formation of MAC can be inhibited by membrane-bound CD59 that binds to C8 and/or C9. Several other regulatory proteins of the complement-activation pathways are shown in red. Five complement-targeting therapeutics are shown in blue rounded rectangles. These reagents include two monoclonal antibodies (eculizumab that blocks cleavage of C5; OMS721 targeting MASP-2 that inhibits its protease activity), a C5a receptor antagonist (CCX168), a low-molecular-weight inhibitor of factor B (LNP023), and an inhibitor of C3 activation (APL-2). CR1, complement receptor 1; CFHR 1-5, complement factor H-related proteins 1-5; DAF, decay-accelerating factor; FB, factor B; FD, factor D; FI, factor I; Gd-IgA1, galactose-deficient IgA1; Gd-IgA1-IC, galactose-deficient IgA1-containing immune complexes; MCP, membrane cofactor protein; P, properdin.
